# ZBTB3
Organism: Homo sapiens
Identifier: Q9H5J0
Protein name: Zinc finger and BTB domain-containing protein 3

Regulation collected from pathway and interaction resources:
- FOXP3 (Forkhead box protein P3) regulates transcription of ZBTB3 [HTRIdb; PMID 20554955]
- Binding partners, no direction known: SKIL [HPRD, SPIKE; PMID 15231748]

Intercellular roles and location: intracellular